EC 5.6.1.6: channel-conductance-controlling ATPase (BRENDA) (part 3 of 7)
KM in Homo sapiens: 35-40 mM Cl- [Seibert 1999]; 0.1 mM for ATP [Bear 1997]; 0.0087 mM for ATP (37°C, reaction with the the NBF1+R segment (nucleotide binding domain 1 and regulatory domain)) [Annereau 2003]; 0.15 mM for MgATP2- (pH 7.5, 37°C) [Ketchum 2004]; 0.1 mM for ATP (pH 7.5, 33°C, mutant enzyme R347D, in presence of protein kinase A) [Kogan 2001]; 1.1 mM for ATP (pH 7.5, 33°C, mutant enzyme R347D, in absence of protein kinase A) [Kogan 2001]; 0.3 mM for ATP (pH 7.5, nucleotide binding domain 2) [Kidd Jackie 2004]; 2.1 mM for ATP (pH 7.5, nucleotide binding domain 1 and 2) [Kidd Jackie 2004]; 2.2 mM for ATP (pH 7.5, nucleotide binding domain 1) [Kidd Jackie 2004]; 0.2 mM for ATP (pH 7.5, 37°C, mutant DELTAPhe508-CFTR) [Wellhauser 2009]; 0.00331 mM for ATP (isolated NBD1/NBD2 mixture, pH 8.0, 25°C) [Galfre 2012]; 0.0071 mM for ATP (isolated NBD1/NBD2 mixture, presence of 12 nM 2-pyrimidin-7,8-benzoflavone, pH 8.0, 25°C) [Galfre 2012]; 0.00964 mM for ATP (isolated NBD1/NBD2 mixture, presence of 25 nM 2-pyrimidin-7,8-benzoflavone, pH 8.0, 25°C) [Galfre 2012]
kcat in Homo sapiens: 60-120 gating events per min [Bear 1997]; 0.22 s-1 for ATP [Bear 1997]; 14 s-1 for ATP (partially phosphorylated enzyme, at pH 7.4 and 37°C) [Zwick 2016]
Specific activity in Homo sapiens: 0.06 µmol/min/mg (with ATP as substrate) [Rosenberg 2004]; chloride channel activity of wild-type and mutant CFTR proteins, overview [Wang 2009]
Function in Homo sapiens: malfunction (idiopathic chronic pancreatitis in human shows a strong genetic suscepitibility due to CFTR gene mutations) [Midha 2010]; metabolism (Hsc70 plays a crucial role in degradation of mutant CFTR by the ubiquitin-proteasome system. The small molecule apoptozole has high cellular potency to promote membrane trafficking of mutant DeltaF508 and its chloride channel activity in cystic fibrosis cells. Apoptozole inhibits the ATPase activity of Hsc70 by binding to its ATPase domain and apoptozole suppresses ubiquitination of DeltaF508 maybe by blocking interaction of the mutant with Hsc70 and E3 ubiquitin ligase CHIP, and, as a consequence, it enhances membrane trafficking of the mutant) [Cho 2011]; evolution (the enzyme belongs to the ATP-binding cassette (ABC) protein superfamily, ABCC subfamily, contains mainly transporters responsible for a range of functions from nutrient uptake to toxin export and these proteins are found in all organisms ranging from bacteria to mammals. The CFTR gene is unique within the ATP-binding cassette (ABC) protein family, predominantly of transporters, by coding a chloride channel) [Gout 2012]; malfunction (a dysfunctional CFTR protein, e.g. by loss-of-function mutation, results in cystic fibrosis, a fatal pleiotropic disease, more than 1000 known mutations of this chloride channel result in a range of disease states. Cystic fibrosis is a Mendelian autosomal recessive disease of the young, due to its lethal nature in the early years of life, and affects roughly one in 2500 newborns with a total of 70000 people worldwide, pathophysiology, overview) [Gout 2012]; enzyme structure-function analysis, detailed overview. The unique R domain is essential to the regulation of the channel and needs to be phosphorylated by PKA to facilitate the gating cycle, domain structure [Gout 2012]; physiological function (CFTR is a functional chloride channel facilitating transmembrane anion flow down electrochemical gradients) [Gout 2012]; the phosphorylated R domain, once released from ICL3, may function as a length- and gating-regulatory cross-linker between two transmembrane domains to promote the stimulatory interactions between the R domain and the ICL1/ICL4 interface [Wang 2015]; enzyme residues A299, R303, N306, S307, F310, and F311 are accessible to intracellular 2-sulfonatoethyl methanethiosulfonate in both the open and closed states. The segment of transmembrane segment 5 between F311 and L323 is concealed from the pore by other TMs and/or lipid bilayers, the cytoplasmic portion of TM5 lines the pore [Zhang 2015]
Function in Homo sapiens: CFTR homology model indicating two salt bridges, using the homology model from the Riordan group. Residues Arg347, Asp924, and Asp993 form a triangular salt bridge early in channel openings, whereas Arg352 and Asp993 interact late in channel opening [Cui 2013]; physiological function (the enzyme acts as a chloride ion channel, CFTR channel pore opening is accomplished by R domain phosphorylation and the binding of ATP at the nucleotide-binding domains, where the two membrane-spanning domains are driven to change conformation to allow anions to flow, mode of action, overview) [Cui 2013]; evolution (the enzyme is an ATP-binding cassette (ABC) adenylate kinase and anion channel in the ATP-binding cassette (ABC) transporter protein family) [Randak 2013]; photolabeling of CFTR with 8-N3-[32P]AMP or 8-N3-[32P]ATP, with a photoactivatable azido (N3)-group attached to the adenine ring, the photolabeling is enhanced by AMP and inhibited by P1,P4-di(adenosine-5') tetraphosphate and P1,P5-di(adenosine-5') pentaphosphate, which do not interact with all CFTR ATP-binding sites. Specific labeling of an AMP-binding site in the presence of ATP. Construction of a putative molecular three-dimensional model of the nucleotide-binding domain 1-nucleotide-binding domain 2 heterodimer, the crystal structure of NBD1 in complex with ATP (PDB code 1R0X) is used as template for constructing a homology model of NBD2 [Randak 2013]; physiological function (the enzyme is an ATP-binding cassette adenylate kinase and anion channel) [Randak 2013]; evolution (ATP-binding cassette (ABC) transporters are an ancient family of transmembrane proteins that utilize ATPase activity to move substrates across cell membranes. The ABCC subfamily of the ABC transporters includes active drug exporters and a unique ATP-gated ion channel, the cystic fibrosis transmembrane conductance regulator. CFTR channels and MRP efflux pumps share a conserved allosteric mechanism for coupling ATP binding to the translocation pathway, and reinforce the view that the CFTR gating mechanism is similar to the activation mechanisms of conventional ligand-gated channels. A proline (Pro355) at the base of pore-lining transmembrane segment 6 in enzyme CFTR is well conserved among the ABCC subfamily of ABC transporters) [Wei 2014]; molecular dynamics simulations of the enzyme in closed and open conformation, overview [Wei 2014]; physiological function (the enzyme is a ATP-gated chloride channel. The enzyme shares gating principles with conventional ligand-gated ion channels, but the allosteric network couples ATP binding at its nucleotide binding domains with conformational changes in its transmembrane helices) [Wei 2014]
Function in Homo sapiens: malfunction (human bronchial airway epithelia derived from cystic fibrosis donors are homozygous for the F508del mutation in the enzyme) [Dong 2015]; highly conserved residue Gln1291 of an ABC transporter plays an important role in adenylate kinase-dependent CFTR gating. Photolabeling of CFTR with 8-N3-[32P]AMP or 8-N3-[32P]ATP, with a photoactivatable azido (N3)-group attached to the adenine ring [Dong 2015]; physiological function (the enzyme function in airway epithelia may depend on its adenylate kinase activity. Adenylate kinase activity is important for the function of an ATP-binding cassette transporter. Both the ATPase and adenylate kinase activities of CFTR can gate the channel. When ATP is the only nucleotide present, ATPase activity gates the channel, when AMP is present as well, adenylate kinase activity can also gate the channel) [Dong 2015]; evolution (the enzyme is a member of the ATP-binding cassette (ABC) transporter superfamily, a class of membrane proteins that couple the hydrolysis ofATPwith the transport of molecules across membranes. The enzyme belongs to the ABC-C subfamily (ABC-C7)) [Corradi 2015]; malfunction (dysfunctional enzyme causes the common lethal genetic disease cystic fibrosis) [Corradi 2015]; enzyme structure homology modelling using the crystal structure of four homologous transporters, modelling of open and closed conformations of the enzyme, structural analysis of the transmembrane cavity, detailed overview. Transitions between open and closed states of enzyme CFTR are regulated by ATP binding and hydrolysis on the cytosolic nucleotide binding domains, which are coupled with the transmembrane domains forming the pathway for anion permeation. An important role is played by residue Phe337 as a filter/gating residue [Corradi 2015]; physiological function (the enzyme controls Cl- permeation across epithelia as an ABC transporter controling the flow of anions through the apical membrane of epithelia. The ABC protein function as an ion channel rather than as an active transporter) [Corradi 2015]; malfunction (cystic fibrosis, one of the most common lethal genetic diseases, is caused by loss-of-function mutations of the cystic fibrosis transmembrane conductance regulator (CFTR) gene, which encodes a chloride channel. The third most common pathogenic mutation, a glycine-to-aspartate mutation at position 551 (G551D) shows a significantly decreased open probability caused by failure of the mutant channel to respond to ATP. The CFTR-targeted drug, VX-770 (Ivacaftor), which potentiates G551D-CFTR function in vitro by boosting its Po, is approved by the american food and drug administration to treat cystic fibrosis patients carrying this mutation) [Lin 2014]
Function in Homo sapiens: physiological function (the cystic fibrosis transmembrane conductance regulator (CFTR) gene encodes a chloride channel, which is gated by ATP when phosphorylated) [Lin 2014]; evolution (the enzyme is a bona fide member of the ATP-binding cassette (ABC) transporter superfamily. The presence of a gate in enzyme CFTR at a segment that may also serve as the selectivity filter provides functional duality of a restrictive segment close to the middle of the pore axis distinguishes CFTR from other members of the ABC protein family) [Gao 2015]; malfunction (the cystic fibrosis transmembrane conductance regulator (CFTR) malfunction leads to the genetic disease cystic fibrosis) [Gao 2015]; the enzyme is a short narrow tunnel flanked by wider inner and outer vestibules, analysis of the enzyme's pore architecture, overview. Enzyme CFTR bears a gate that is situated between amino acid residues 337 and 344 along transmembrane segment 6, encompassing the very segment that may also serve as the selectivity filter for the enzyme. The gate does not reside in the internal vestibule but is located external to position 344 in the middle of the enzyme's pore [Gao 2015]; physiological function (the enzyme is a phosphorylation-activated but ATP-gated chloride channel involved in the chloride permeation pathway) [Gao 2015]; malfunction (enzyme mutations are the cause of cystsic fibrosis) [Moran 2017]; physiological function (the channel activity of the enzyme is required for epithelial regulatory volume decrease) [Xie 2016]
Localisation in Homo sapiens: membrane (integral membrane protein) [Bradbury 1999]; membrane (apical membrane of epithelia) [Sheppard 1999, Bear 1997, Price 1996]; membrane (microsomal membrane) [Chen 1996]; membrane (CFTR contains an uncleavable signal sequence and its membrane targeting and insertion may depend on the signal recognition particle and the signal recognition particle receptor) [Chen 1996]; membrane (endocytosis and recycling of CFTR at the apical membrane) [Kleizen 2000]; membrane [Ramjeesingh 2001, Rosenberg 2004, Aleksandrov 2008, Sun 2008, Bijvelds 2009, Huang 2009, Rosser 2008, Barriere 2009, Wellhauser 2009, Muallem 2009, Jordan 2008, Gout 2012, Randak 2013, Corradi 2015]; endoplasmic reticulum (F508del CFTR in BHK cells) [Carvalho-Oliveira 2004]; membrane (wild type in BHK cells) [Carvalho-Oliveira 2004]; plasma membrane (lipid raft cavaeolae) [Bajmoczi 2009]; membrane (the CFTR chloride channel is a membrane-integral protein) [Mio 2008]; endosome (recycling) [Barriere 2009]; the wild-type and G551D CFTR have overlapping postendocytic membrane trafficking. G551D like its wild-type counterpart recycles back to the cell surface and largely avoids lysosomal delivery [Barriere 2009]; phagosome (immature) [Barriere 2009]; membrane (transmembrane protein) [Wang 2015, Wei 2014]; membrane (the enzyme possesses two transmembrane domains, each of which comprises six transmembrane segments. Function of several transmembrane segments (TMs), including TM1, TM3, TM6, TM9, TM11, and TM12, as pore-lining segments the enzyme. Screening of the entire transmembrane segment 5 defined by the original topology model and its cytoplasmic extension in a Cys-less background, the segment of TM5 between F311 and L323 is concealed from the pore by other TMs and/or lipid bilayers, the cytoplasmic portion of TM5 lines the pore) [Zhang 2015]; plasma membrane [Dong 2015, Lin 2014, Hildebrandt 2017, El Hiani 2016, Moran 2017, Linsdell 2018]; cell surface [Lin 2014]; membrane (the enzyme possesses two transmembrane domains, each of which comprises six transmembrane segments) [Gao 2015]
Source tissue in Homo sapiens: epithelium (apical membrane of epithelia) [Sheppard 1999, Bear 1997, Kleizen 2000]; epithelium [Naren 2000, Price 1996, Van Kuijck 1996, Vergani 2003]; bronchial epithelium (expression comparable to the expression in alveolar epithelial type II cell) [Fang 2006]; lung [Fang 2006, Sun 2008, Muallem 2009]; alveolar epithelial type II cell, expression comparable to the expression in bronchial epithelial cell [Fang 2006]; epithelial cell [van Barneveld 2006, Fuller 2005, Csanady 2005a, Csanady 2005b, Moran 2017]; rectum (freshly excised rectal biopsies) [van Barneveld 2006]; epithelial cell (airway) [Galietta 2004]; colonic epithelium [Fischer 2004]; T-84 cell [Fischer 2004]; apical region of nasal tall columnar epithelial cells, antibodies MATG1061, 169, Lis1, MP-CT1, CC24-R, MAB25031, and MAB1660 give the best detection of CFTR [Carvalho-Oliveira 2004]; epithelium (airway) [Sun 2008]; intestinal epithelium [Bijvelds 2009]; large intestine [Bijvelds 2009]; small intestine [Bijvelds 2009]; T-84 cell (derived from a human colon carcinoma) [Bijvelds 2009]; pancreas [Segal 2008, Gout 2012]; epithelial cell (apical surface of epithelial cells that line ducts of glands and airways) [Rosser 2008]; epithelium (respiratory epithelia) [Barriere 2009]; lung (respiratory epithelia) [Barriere 2009]; HEK-293T cell [Krasilnikov 2011, Wang 2016]; gastrointestinal tract [Gout 2012]; liver [Gout 2012]; reproductive system [Gout 2012]; sweat gland [Gout 2012]; airway epithelium [Dong 2015]; Calu-3 cell [Xie 2016]; HEK-293 cell [Ehrhardt 2016]
Post-translational modification in Homo sapiens: glycoprotein [Seibert 1999, Chen 1996, Tusnady 1997, Bajmoczi 2009, Wei 2016]; glycoprotein (the enzyme is synthesized in the ER and co-translationally undergoes core glycosylation as an initial step in CFTR processing. During CFTR traffic through the Golgi complex its two N-linked oligosaccharide chains are converted from high mannose to complex structures prior to its trafficking to the plasma membrane) [Kleizen 2000]; phosphoprotein (protein kinase A phosphorylates a group of R-domain serine residues in nucleotide binding domain 1. This causes the fusion protein to dimerize, to exhibit cooperative ATP binding and hydrolysis, and to be subject to regulation by nucleotide binding domain 2) [Howell 2004]; phosphoprotein (nucleotide-binding domains 1 and 2 interact in head-to-tail configuration. Protein phosphorylation by protein kinase A promotes formation of the nucleotide-binding domain heterodimer) [Mense 2006]; phosphoprotein (control of CFTR channel activity is modulated by the phosphorylation of the R domain by protein kinase A, which allows the regulation of gating by ATP binding at the NBD1/NBD2 interface) [He 2008]; glycoprotein (the mature enzyme is fully glycosylated) [Mio 2008]; phosphoprotein (phosphorylation of the unique regulatory domain by the cAMP-dependent protein kinase is a prerequisite for channel opening. CFTR phosphorylation by different kinases might 1. activate, e.g. cGMP-dependent protein kinase II, 2. inhibit, e.g.AMP-activated protein kinase, or 3. have dual effects on channel activity depending on the CFTR construct studied and the consensus phosphorylation site phosphorylated) [Hwang 2009]; glycoprotein (glycosylation analysis using endoglycosidase H and peptide N-glycosidase F digestion) [Rosser 2008]; phosphoprotein [Wellhauser 2009, Wei 2016]; phosphoprotein (CFTR gating is regulated by protein kinase A-mediated phosphorylation and by interaction with ATP) [Muallem 2009]; phosphoprotein (stimulatory phosphorylation site S795 and S813 at the C-terminus of the R domain. The phosphorylated R domain, once released from ICL3, may function as a length- and gating-regulatory cross-linker between two transmembrane domains to promote the stimulatory interactions between the R domain and the ICL1/ICL4 interface) [Wang 2015]; glycoprotein (enzyme CFTR core glycosylation occurs in the endoplasmic reticulum) [Dong 2015]; phosphoprotein (R-domain phosphorylation by protein kinase A strongly accelerates dissociation of the unhydrolyzed ATP from nucleotide-binding domain 1 of both full-length and nucleotide-binding domain 2-deleted enzymes) [Aleksandrov 2018]
Post-translational modification in Homo sapiens: phosphoprotein (enzyme activation requires phosphorylation by protein kinase A) [Moran 2017]; phosphoprotein (phosphorylation by protein kinase A occurs in the post-hydrolysis transition state of the enzyme) [Zwick 2016]
Variants in Homo sapiens: K335E (conversion from a low I- permeability pore to a high I- permeability pore) [Sheppard 1999]; K95D (conversion from a low I- permeability pore to a high I- permeability pore) [Sheppard 1999]; R334W (amount of Cl- currents is less than 30% that of the wild-type CFTR) [Sheppard 1999]; R347P (amount of Cl- currents is less than 30% that of the wild-type CFTR) [Sheppard 1999]; the most common mutation in cystic fibrosis, DELTAF508-CFTR, leads to a trafficking-impaired protein that gets degraded in the cell. G551D is a trafficking-competent but misfunctional protein [Weinreich 1999]; the mutant enzyme CFTRG551D, associated with human disease, exhibits defective ATPase activity [Bear 1997]; K464A (mutant of the NBF1+R segment (nucleotide binding domain 1 and regulatory domain), Vmax is reduced about 50%) [Annereau 2003]; K464H (mutant of the NBF1+R segment (nucleotide binding domain 1 and regulatory domain), Vmax is reduced about 50%) [Annereau 2003]; R347D (inhibition by 10 mM glutathione is higher than that of the wild-type enzyme. The Km-value for ATP in presence of protein kinase A is 3fold lower than that of the wild-type enzyme. The Km-value for ATP in absence of protein kinase A is 1.1fold higher than that of the wild-type enzyme) [Kogan 2001]; K1250A (modulation of the on-rate of venom binding for intraburst block) [Fuller 2005]; S768A (has higher activity than wild type channels, confirming the inhibitory influence of Ser 768) [Csanady 2005a]; deletion of the insertion, but not the extension, of nucleotide-binding domain 1 speeds closing from locked-open bursts, omission of the nucleotide-binding domain 1 insertion or extension causes no major perturbation of the pore architecture [Csanady 2005b]; E1371Q (low level of residual ATPase activity, no adenylate kinase activity) [Ramjeesingh 2008]; G551D (mutation in ABC signature motif, markedly reduced ATPase activity, no adenylate kinase activity) [Ramjeesingh 2008]; mutation C590V/592V plus mutation of the remaining 16 Cys residues to Ser, or mutation C590L/592L plus mutation of the remaining 16 Cys residues to Ser results in a mutant protein with about 30% of wild-type activity. This Cys-free mutant allows for the sequential introduction of target Cys residues for cross-linking studies. Introduction of S1248C, S549C, S605C, A1374C, A462C, S1347C into the Cys-free mutant and analysis of crosslinks demonstrates that nucleotide-binding domains 1 and 2 interact in a head-to-tail configuration. Protein phosphorylation by protein kinase A promotes formation of the nucleotide-binding domain heterodimer [Mense 2006]

References:
[Bradbury 1999] Bradbury, N.A. Intracellular CFTR localization and function (1999), Physiol. Rev., 79, S175-191.
[Sheppard 1999] Sheppard, D.N.; Welsh, M.J. Structure and function of the CFTR chloride channel (1999), Physiol. Rev., 79, S23-45.
[Weinreich 1999] Weinreich, F.; Riordan, J.R.; Nagel, G. Dual effects of ADP and adenylylimidodiphosphate on CFTR channel kinetics show binding to two different nucleotide binding sites (1999), J. Gen. Physiol., 114, 55-70.
[Seibert 1999] Seibert, F.S.; Chang, X.B.; Aleksandrov, A.A.; Clarke, D.M.; Hanrahan, J.W.; Riordan, J.R. Influence of phosphorylation by protein kinase A on CFTR at the cell surface and endoplasmic reticulum (1999), Biochim. Biophys. Acta, 1461, 275-283.
[Bear 1997] Bear, C.E.; Li, C.; Galley, K.; Wang, Y.; Garami, E.; Ramjeesingh, M. Coupling of ATP hydrolysis with channel gating by purified, reconstituted CFTR (1997), J. Bioenerg. Biomembr., 29, 465-473.
[Naren 2000] Naren, A.P.; Di, A.; Cormet-Boyaka, E.; Boyaka, P.N.; McGhee, J.R.; Zhou, W.; Akagawa, K.; Fujiwara, T.; Thome, U.; Engelhardt, J.F.; Nelson, D.J.; Kirk, K.L. Syntaxin 1A is expressed in airway epithelial cells, where it modulates CFTR Cl(-) currents (2000), J. Clin. Invest., 105, 377-386.
[Chen 1996] Chen, M.; Zhang, J.T. Membrane insertion, processing, and topology of cystic fibrosis transmembrane conductance regulator (CFTR) in microsomal membranes (1996), Mol. Membr. Biol., 13, 33-40.
[Tusnady 1997] Tusnady, G.E.; Bakos, E.; Varadi, A.; Sarkadi, B. Membrane topology distinguishes a subfamily of the ATP-binding cassette (ABC) transporters (1997), FEBS Lett., 402, 1-3.
[Price 1996] Price, M.P.; Ishihara, H.; Sheppard, D.N.; Welsh, M.J. Function of Xenopus cystic fibrosis transmembrane conductance regulator (CFTR) Cl- channels and use of human-Xenopus chimeras to investigate the pore properties of CFTR (1996), J. Biol. Chem., 271, 25184-25191.
[Van Kuijck 1996] Van Kuijck, M.A.; van Aubel, R.A.M.H.; Busch, A.E.; Lang, F.; Russell, F.G.M.; Bindels, R.J.M.; van Os, C.H.; Deen, P.M.T. Molecular cloning and expression of a cyclic AMP-activated chloride conductance regulator: a novel ATP binding cassette transporter (1996), Proc. Natl. Acad. Sci. USA, 93, 5401-5406.
[Kleizen 2000] Kleizen, B.; Braakman, I.; de Jonge, H.R. Regulated trafficking of the CFTR chloride channel (2000), Eur. J. Cell Biol., 79, 544-556.
[Annereau 2003] Annereau, J.P.; Ko, Y.H.; Pedersen, P.L. Cystic fibrosis transmembrane conductance regulator: the NBF1+R (nucleotide-binding fold 1 and regulatory domain) segment acting alone catalyses a Co2+/Mn2+/Mg2+-ATPase activity markedly inhibited by both Cd2+ and the transition-state analogue orthovanadate (2003), Biochem. J., 371, 451-462.
[Howell 2004] Howell, L.D.; Borchardt, R.; Kole, J.; Kaz, A.M.; Randak, C.; Cohn, J.A. Protein kinase A regulates ATP hydrolysis and dimerization by a CFTR (cystic fibrosis transmembrane conductance regulator) domain (2004), Biochem. J., 378, 151-159.
[Ramjeesingh 2001] Ramjeesingh, M.; Li, C.; Kogan, I.; Wang, Y.; Huan, L.J.; Bear, C.E. A monomer is the minimum functional unit required for channel and ATPase activity of the cystic fibrosis transmembrane conductance regulator (2001), Biochemistry, 40, 10700-10706.
[Ketchum 2004] Ketchum, C.J.; Rajendrakumar, G.V.; Maloney, P.C. Characterization of the adenosinetriphosphatase and transport activities of purified cystic fibrosis transmembrane conductance regulator (2004), Biochemistry, 43, 1045-1053.
[Kogan 2001] Kogan, I.; Ramjeesingh, M.; Huan, L.J.; Wang, Y.; Bear, C.E. Perturbation of the pore of the cystic fibrosis transmembrane conductance regulator (CFTR) inhibits its ATPase activity (2001), J. Biol. Chem., 276, 11575-11581.
[Kidd Jackie 2004] Kidd Jackie, F.; Ramjeesingh, M.; Stratford, F.; Huan, L.J.; Bear Christine, E. A heteromeric complex of the two nucleotide binding domains of cystic fibrosis transmembrane conductance regulator (CFTR) mediates ATPase activity (2004), J. Biol. Chem., 279, 41664-41669.
[Vergani 2003] Vergani, P.; Nairn, A.C.; Gadsby, D.C. On the mechanism of MgATP-dependent gating of CFTR Cl- channels (2003), J. Gen. Physiol., 121, 17-36.
[Fang 2006] Fang, X.; Song, Y.; Hirsch, J.; Galietta, L.J.; Pedemonte, N.; Zemans, R.L.; Dolganov, G.; Verkman, A.S.; Matthay, M.A. Contribution of CFTR to apical-basolateral fluid transport in cultured human alveolar epithelial type II cells (2006), Am. J. Physiol. Lung Cell Mol. Physiol., 290, L242-L249.
[van Barneveld 2006] van Barneveld, A.; Stanke, F.; Ballmann, M.; Naim, H.Y.; Tuemmler, B. Ex vivo biochemical analysis of CFTR in human rectal biopsies (2006), Biochim. Biophys. Acta, 1762, 393-397.
[Fuller 2005] Fuller, M.D.; Zhang, Z.R.; Cui, G.; McCarty, N.A. The block of CFTR by scorpion venom is state-dependent (2005), Biophys. J., 89, 3960-3975.
[Galietta 2004] Galietta, L.J.; Moran, O. Identification of CFTR activators and inhibitors: chance or design? (2004), Curr. Opin. Pharmacol., 4, 497-503.
[Rosenberg 2004] Rosenberg, M.F.; Kamis, A.B.; Aleksandrov, L.A.; Ford, R.C.; Riordan, J.R. Purification and crystallization of the cystic fibrosis transmembrane conductance regulator (CFTR) (2004), J. Biol. Chem., 279, 39051-39057.
[Fischer 2004] Fischer, H.; Machen, T.E.; Widdicombe, J.H.; Carlson, T.J.; King, S.R.; Chow, J.W.; Illek, B. A novel extract SB-300 from the stem bark latex of Croton lechleri inhibits CFTR-mediated chloride secretion in human colonic epithelial cells (2004), J. Ethnopharmacol., 93, 351-357.
[Csanady 2005a] Csanady, L.; Seto-Young, D.; Chan, K.W.; Cenciarelli, C.; Angel, B.B.; Qin, J.; McLachlin, D.T.; Krutchinsky, A.N.; Chait, B.T.; Nairn, A.C.; Gadsby, D.C. Preferential phosphorylation of R-domain Serine 768 dampens activation of CFTR channels by PKA (2005), J. Gen. Physiol., 125, 171-186.
[Csanady 2005b] Csanady, L.; Chan, K.W.; Nairn, A.C.; Gadsby, D.C. Functional roles of nonconserved structural segments in CFTRs NH2-terminal nucleotide binding domain (2005), J. Gen. Physiol., 125, 43-55.
[Carvalho-Oliveira 2004] Carvalho-Oliveira, I.; Efthymiadou, A.; Malho, R.; Nogueira, P.; Tzetis, M.; Kanavakis, E.; Amaral, M.D.; Penque, D. CFTR localization in native airway cells and cell lines expressing wild-type or F508del-CFTR by a panel of different antibodies (2004), J. Histochem. Cytochem., 52, 193-203.
[Ramjeesingh 2008] Ramjeesingh, M.; Ugwu, F.; Stratford, F.L.; Huan, L.J.; Li, C.; Bear, C.E. The intact CFTR protein mediates ATPase rather than adenylate kinase activity (2008), Biochem. J., 412, 315-321.
[Mense 2006] Mense, M.; Vergani, P.; White, D.M.; Altberg, G.; Nairn, A.C.; Gadsby, D.C. In vivo phosphorylation of CFTR promotes formation of a nucleotide-binding domain heterodimer (2006), EMBO J., 25, 4728-4739.
[Bajmoczi 2009] Bajmoczi, M.; Gadjeva, M.; Alper, S.L.; Pier, G.; Golan, D.E. Cystic fibrosis transmembrane conductance regulator and caveolin-1 regulate epithelial cell internalization of Pseudomonas aeruginosa (2009), Am. J. Physiol. Cell Physiol., 297, C263-C277.
[Aleksandrov 2008] Aleksandrov, L.; Aleksandrov, A.; Riordan, J.R. Mg2+-dependent ATP occlusion at the first nucleotide-binding domain (NBD1) of CFTR does not require the second (NBD2) (2008), Biochem. J., 416, 129-136.
[Sun 2008] Sun, F.; Mi, Z.; Condliffe, S.B.; Bertrand, C.A.; Gong, X.; Lu, X.; Zhang, R.; Latoche, J.D.; Pilewski, J.M.; Robbins, P.D.; Frizzell, R.A. Chaperone displacement from mutant cystic fibrosis transmembrane conductance regulator restores its function in human airway epithelia (2008), FASEB J., 22, 3255-3263.
[Bijvelds 2009] Bijvelds, M.J.; Bot, A.G.; Escher, J.C.; de Jonge, H.R. Activation of intestinal Cl- secretion by lubiprostone requires the cystic fibrosis transmembrane conductance regulator (2009), Gastroenterology, 137, 976-985.
[He 2008] He, L.; Aleksandrov, A.A.; Serohijos, A.W.; Hegedus, T.; Aleksandrov, L.A.; Cui, L.; Dokholyan, N.V.; Riordan, J.R. Multiple membrane-cytoplasmic domain contacts in the cystic fibrosis transmembrane conductance regulator (CFTR) mediate regulation of channel gating (2008), J. Biol. Chem., 283, 26383-26390.
[Mio 2008] Mio, K.; Ogura, T.; Mio, M.; Shimizu, H.; Hwang, T.C.; Sato, C.; Sohma, Y. Three-dimensional reconstruction of human cystic fibrosis transmembrane conductance regulator chloride channel revealed an ellipsoidal structure with orifices beneath the putative transmembrane domain (2008), J. Biol. Chem., 283, 30300-30310.
[Segal 2008] Segal, I.; Yaakov, Y.; Adler, S.N.; Blau, H.; Broide, E.; Santo, M.; Yahav, Y.; Klar, A.; Lerner, A.; Aviram, M.; Ellis, I.; Mountford, R.; Shteyer, E.; Kerem, E.; Wilschanski, M. Cystic fibrosis transmembrane conductance regulator ion channel function testing in recurrent acute pancreatitis (2008), J. Clin. Gastroenterol., 42, 810-814.
[Wang 2009] Wang, X.; Bompadre, S.G.; Li, M.; Hwang, T.C. Mutations at the signature sequence of CFTR create a Cd(2+)-gated chloride channel (2009), J. Gen. Physiol., 133, 69-77.
[Huang 2009] Huang, S.Y.; Bolser, D.; Liu, H.Y.; Hwang, T.C.; Zou, X. Molecular modeling of the heterodimer of human CFTRs nucleotide-binding domains using a protein-protein docking approach (2009), J. Mol. Graph. Model., 27, 822-828.
[Hwang 2009] Hwang, T.C.; Sheppard, D.N. Gating of the CFTR Cl- channel by ATP-driven nucleotide-binding domain dimerisation (2009), J. Physiol., 587, 2151-2161.
[Rosser 2008] Rosser, M.F.; Grove, D.E.; Chen, L.; Cyr, D.M. Assembly and misassembly of cystic fibrosis transmembrane conductance regulator: folding defects caused by deletion of F508 occur before and after the calnexin-dependent association of membrane spanning domain (MSD) 1 and MSD2 (2008), Mol. Biol. Cell, 19, 4570-4579.
[Barriere 2009] Barriere, H.; Bagdany, M.; Bossard, F.; Okiyoneda, T.; Wojewodka, G.; Gruenert, D.; Radzioch, D.; Lukacs, G.L. Revisiting the role of CFTR and counterion permeability in the pH regulation of endocytic organelles (2009), Mol. Biol. Cell, 20, 3125-3141.
[Wellhauser 2009] Wellhauser, L.; Chiaw, P.K.; Pasyk, S.; Li, C.; Ramjeesingh, M.; Bear, C.E. A small-molecule modulator interacts directly with DELTAPhe508-CFTR to modify its ATPase activity and conformational stability (2009), Mol. Pharmacol., 75, 1430-1438.
[Muallem 2009] Muallem, D.; Vergani, P. Review. ATP hydrolysis-driven gating in cystic fibrosis transmembrane conductance regulator (2009), Philos. Trans. R. Soc. Lond. B Biol. Sci., 364, 247-255.
[Jordan 2008] Jordan, I.K.; Kota, K.C.; Cui, G.; Thompson, C.H.; McCarty, N.A. Evolutionary and functional divergence between the cystic fibrosis transmembrane conductance regulator and related ATP-binding cassette transporters (2008), Proc. Natl. Acad. Sci. USA, 105, 18865-18870.
[Midha 2010] Midha, S.; Khajuria, R.; Shastri, S.; Kabra, M.; Garg, P.K. Idiopathic chronic pancreatitis in India: phenotypic characterisation and strong genetic susceptibility due to SPINK1 and CFTR gene mutations (2010), Gut, 59, 800-807.
[Galfre 2012] Galfre, E.; Galeno, L.; Moran, O. A potentiator induces conformational changes on the recombinant CFTR nucleotide binding domains in solution (2012), Cell. Mol. Life Sci., 69, 3701-3713.
[Cho 2011] Cho, H.J.; Gee, H.Y.; Baek, K.H.; Ko, S.K.; Park, J.M.; Lee, H.; Kim, N.D.; Lee, M.G.; Shin, I. A small molecule that binds to an ATPase domain of Hsc70 promotes membrane trafficking of mutant cystic fibrosis transmembrane conductance regulator (2011), J. Am. Chem. Soc., 133, 20267-20276.
[Krasilnikov 2011] Krasilnikov, O.V.; Sabirov, R.Z.; Okada, Y. ATP hydrolysis-dependent asymmetry of the conformation of CFTR channel pore (2011), J. Physiol. Sci., 61, 267-278.
[Gout 2012] Gout, T. Role of ATP binding and hydrolysis in the gating of the cystic fibrosis transmembrane conductance regulator (2012), Ann. Thorac. Med., 7, 115-121.
[Wang 2015] Wang, G. Molecular basis for Fe(III)-independent curcumin potentiation of cystic fibrosis transmembrane conductance regulator activity (2015), Biochemistry, 54, 2828-2840.
[Zhang 2015] Zhang, J.; Hwang, T.C. The fifth transmembrane segment of cystic fibrosis transmembrane conductance regulator contributes to its anion permeation pathway (2015), Biochemistry, 54, 3839-3850.
[Cui 2013] Cui, G.; Freeman, C.S.; Knotts, T.; Prince, C.Z.; Kuang, C.; McCarty, N.A. Two salt bridges differentially contribute to the maintenance of cystic fibrosis transmembrane conductance regulator (CFTR) channel function (2013), J. Biol. Chem., 288, 20758-20767.
[Randak 2013] Randak, C.O.; Dong, Q.; Ver Heul, A.R.; Elcock, A.H.; Welsh, M.J. ATP and AMP mutually influence their interaction with the ATP-binding cassette (ABC) adenylate kinase cystic fibrosis transmembrane conductance regulator (CFTR) at separate binding sites (2013), J. Biol. Chem., 288, 27692-27701.
[Wei 2014] Wei, S.; Roessler, B.C.; Chauvet, S.; Guo, J.; Hartman, J.L.; Kirk, K.L. Conserved allosteric hot spots in the transmembrane domains of cystic fibrosis transmembrane conductance regulator (CFTR) channels and multidrug resistance protein (MRP) pumps (2014), J. Biol. Chem., 289, 19942-19957.
[Dong 2015] Dong, Q.; Ernst, S.E.; Ostedgaard, L.S.; Shah, V.S.; Ver Heul, A.R.; Welsh, M.J.; Randak, C.O. Mutating the conserved Q-loop glutamine 1291 selectively disrupts adenylate kinase-dependent channel gating of the ATP-binding cassette (ABC) adenylate kinase cystic fibrosis transmembrane conductance regulator (CFTR) and reduces channel function in prima (2015), J. Biol. Chem., 290, 14140-14153.
[Corradi 2015] Corradi, V.; Vergani, P.; Tieleman, D.P. Cystic fibrosis transmembrane conductance regulator (CFTR): closed and open state channel models (2015), J. Biol. Chem., 290, 22891-22906.
[Lin 2014] Lin, W.Y.; Jih, K.Y.; Hwang, T.C. A single amino acid substitution in CFTR converts ATP to an inhibitory ligand (2014), J. Gen. Physiol., 144, 311-320.
[Gao 2015] Gao, X.; Hwang, T.C. Localizing a gate in CFTR (2015), Proc. Natl. Acad. Sci. USA, 112, 2461-2466.
[Aleksandrov 2018] Aleksandrov, L.A.; Fay, J.F.; Riordan, J.R. R-domain phosphorylation by protein kinase A stimulates dissociation of unhydrolyzed ATP from the first nucleotide-binding site of the cystic fibrosis transmembrane conductance regulator (2018), Biochemistry, 57, 5073-5075 .
[Hildebrandt 2017] Hildebrandt, E.; Khazanov, N.; Kappes, J.C.; Dai, Q.; Senderowitz, H.; Urbatsch, I.L. Specific stabilization of CFTR by phosphatidylserine (2017), Biochim. Biophys. Acta, 1859, 289-293 .
[El Hiani 2016] El Hiani, Y.; Negoda, A.; Linsdell, P. Cytoplasmic pathway followed by chloride ions to enter the CFTR channel pore (2016), Cell. Mol. Life Sci., 73, 1917-1925 .
[Moran 2017] Moran, O. The gating of the CFTR channel (2017), Cell. Mol. Life Sci., 74, 85-92 .
[Linsdell 2018] Linsdell, P. Cystic fibrosis transmembrane conductance regulator (CFTR) Making an ion channel out of an active transporter structure (2018), Channels, 12, 284-290 .
[Wei 2016] Wei, S.; Roessler, B.C.; Icyuz, M.; Chauvet, S.; Tao, B.; Hartman, J.L.; Kirk, K.L. Long-range coupling between the extracellular gates and the intracellular ATP binding domains of multidrug resistance protein pumps and cystic fibrosis transmembrane conductance regulator channels (2016), FASEB J., 30, 1247-1262 .
[Xie 2016] Xie, C.; Cao, X.; Chen, X.; Wang, D.; Zhang, W.K.; Sun, Y.; Hu, W.; Zhou, Z.; Wang, Y.; Huang, P. Mechanosensitivity of wild-type and G551D cystic fibrosis transmembrane conductance regulator (CFTR) controls regulatory volume decrease in simple epithelia (2016), FASEB J., 30, 1579-1589 .
[Wang 2016] Wang, G.; Linsley, R.; Norimatsu, Y. External Zn2+ binding to cysteine-substituted cystic fibrosis transmembrane conductance regulator constructs regulates channel gating and curcumin potentiation (2016), FEBS J., 283, 2458-2475 .
[Zwick 2016] Zwick, M.; Esposito, C.; Hellstern, M.; Seelig, A. How phosphorylation and ATPase activity regulate anion flux though the cystic fibrosis transmembrane conductance regulator (CFTR) (2016), J. Biol. Chem., 291, 14483-14498 .
[Ehrhardt 2016] Ehrhardt, A.; Chung, W.J.; Pyle, L.C.; Wang, W.; Nowotarski, K.; Mulvihill, C.M.; Ramjeesingh, M.; Hong, J.; Velu, S.E.; Lewis, H.A.; Atwell, S.; Aller, S.; Bear, C.E.; Lukacs, G.L.; Kirk, K.L.; Sorscher, E.J. Channel gating regulation by the cystic fibrosis transmembrane conductance regulator (CFTR) first cytosolic loop (2016), J. Biol. Chem., 291, 1854-1865 .